Category: Syntaxin
Organism: Homo sapiens
Source: UniProt family, family

Members (16):
1. STX10, STX11, STX12, STX16, STX17, STX18, STX19, STX1A, STX1B, STX2, STX3, STX4, STX5, STX6, STX7, STX8